Pathway: coenzyme A biosynthesis
Organism: Shigella boydii serotype 18 (strain CDC 3083-94 / BS512)

Class: Cofactor biosynthesis

Sub-pathway: CoA from (R)-pantothenate
Step 1 of 5: Pantothenate kinase, gene coaA (SbBS512_E4462), UniProt B2TWG4, EC 2.7.1.33
  (R)-pantothenate + ATP = (R)-4'-phosphopantothenate + ADP + H(+) [RHEA:16373]
  Location: Cytoplasm
  Evidence for the pathway: by sequence model
Step 4 of 5: Phosphopantetheine adenylyltransferase, gene coaD (SbBS512_E4059), UniProt B2TTU8, EC 2.7.7.3
  (R)-4'-phosphopantetheine + ATP + H(+) = 3'-dephospho-CoA + diphosphate [RHEA:19801]
  Cofactors: Mg(2+)
  Location: Cytoplasm
  Function: Reversibly transfers an adenylyl group from ATP to 4'-phosphopantetheine, yielding dephospho-CoA (dPCoA) and pyrophosphate.
  Evidence for the pathway: by sequence model
